Reaction catalysed:
- Hydrolysis of proteins with broad specificity, cleaving 24-Phe-|-Phe-25, but not 15-Leu-|-Tyr-16 and 25-Phe-|-Tyr-26 in the B chain of insulin

Swiss-Prot proteins (1 in 1 organisms):
- Scytalidium lignicola (Hyphomycete): P15369

This is EC 3.4.23.32, scytalidopepsin B.
Other names: Scytalidium aspartic proteinase B
Class: Hydrolases (EC 3.-.-.-) > Acting on peptide bonds (peptidases) (EC 3.4.-.-) > Aspartic endopeptidases (EC 3.4.23.-)
Comments:
- Isolated from the imperfect fungus Scytalidium lignicolum.
- A second endopeptidase from S.lignicolum (see scytalidopepsin A) that is insensitive to pepstatin and methyl 2-diazoacetamidohexanoate.
- 1,2-epoxy-3-(p-nitrophenoxy)propane reacts with Glu-53, which replaces one of the aspartic residues at the active center.
- One of the smallest aspartic endopeptidases active as the monomer, with molecular weight 22 kDa.
- Similarly inhibitor-resistant endopeptidases are found in the basidiomycetes Lentinus edodes and Ganoderma lucidum, and in Polyporus tulipiferae (a second endopeptidase distinct from polyporopepsin), but these are of typical aspartic endopeptidase size.
- Belongs to peptidase family G1.
